Pathway: Longevity regulating pathway - multiple species - Homo sapiens (human)
KEGG pathway hsa04213
Organism: Homo sapiens (human) (Eukaryotes > Animals > Mammals > Primates)
Class: Organismal Systems > Aging

Aging is a complex process of accumulation of molecular, cellular, and organ damage, leading to loss of function and increased vulnerability to disease and death. Despite the complexity of aging, recent work has shown that dietary restriction (DR) and genetic down-regulation of nutrient-sensing pathways, namely IIS (insulin/insulin-like growth factor signalling) and TOR (target-of- rapamycin) can substantially increase healthy life span of laboratory model organisms. These nutrient signaling pathways are conserved in various organisms. In worms, flies, and mammals, DR reduces signalling through IIS/TOR pathways, deactivating the PI3K/Akt/TOR intracellular signalling cascade and consequently activating the antiaging FOXO family transcription factor(s). In yeast, the effects of DR on life- span extension are associated with reduced activities of the TOR/Sch9 and Ras/PKA pathways and require the serine-threonine kinase Rim15 and transcription factors Gis1 and Msn2/4. These transcription factors (FOXO, DAF-16, Gis1, and Msn2/4) transactivate genes involved in resistance to oxidative stress, energy metabolism, DNA damage repair, glucose metabolism, autophagy and protection of proteins by chaperones.

## Interactions and regulation
  Key: -> activation, -| inhibition, => induced expression, =| repressed expression, --- binding, -+- dissociation, ..> indirect effect, -/- lost interaction, ... state change.
  INS -> INSR
  INSR -> IRS1/IRS4/IRS2
  IRS1/IRS4/IRS2 -> PIK3CA group (PIK3CA, PIK3CB, PIK3CD, PIK3R1, PIK3R2, PIK3R3)
  PIK3CA group -> Phosphatidylinositol-3,4,5-trisphosphate
  Phosphatidylinositol-3,4,5-trisphosphate -> AKT3/AKT1/AKT2
  AKT3/AKT1/AKT2 -> ADCY1 group (ADCY1, ADCY2, ADCY3, ADCY5, ADCY6, ADCY7, ADCY8, ADCY9, ADCY4)
  AKT3/AKT1/AKT2 -| FOXO1/FOXO3 (phosphorylation)
  AKT3/AKT1/AKT2 -> MTOR/RPTOR/AKT1S1 (phosphorylation)
  AKT3/AKT1/AKT2 -> PRKAG2 group (PRKAG2, PRKAG3, PRKAA1, PRKAA2, PRKAB1, PRKAB2, PRKAG1) (indirect effect)
  ADCY1 group -> 3',5'-Cyclic AMP
  3',5'-Cyclic AMP -> PRKACA/PRKACB/PRKACG
  PRKACA/PRKACB/PRKACG -| FOXO1/FOXO3 (phosphorylation)
  FOXO1/FOXO3 => SOD2; CAT; ATG5
  PRKAG2 group -| MTOR/RPTOR/AKT1S1
  MTOR/RPTOR/AKT1S1 -> RPS6KB1/RPS6KB2 (phosphorylation)
  IGF1 -> IGF1R
  IGF1R -> HRAS/KRAS/NRAS
  HRAS/KRAS/NRAS -> PIK3CA group
  IGF1/INS -> IGF1R
  IGF1R -> IRS1; PIK3CA group
  IRS1 -> PIK3CA group
  AKT3/AKT1/AKT2 -| FOXO3 (phosphorylation)
  AKT3/AKT1/AKT2 -> MTOR/RPTOR (phosphorylation)
  FOXO3 => SOD1/SOD2; CRYAB group (CRYAB, HSPA1A, HSPA1B, HSPA1L, HSPA2, HSPA6, HSPA8)
  MTOR/RPTOR -> RPS6KB1/RPS6KB2 (phosphorylation)
  MTOR/RPTOR -| EIF4EBP2
  EIF4EBP2 => SOD1/SOD2; CRYAB group
  SIRT1 -> FOXO1/FOXO3
  PRKAG2 group -| MTOR/RPTOR
  HDAC1/HDAC2 -| SIRT1 (indirect effect)
  INSR -> IRS1; PIK3CA/PIK3CB/PIK3CD
  IRS1 -> PIK3CA/PIK3CB/PIK3CD
  PIK3CA/PIK3CB/PIK3CD -> Phosphatidylinositol-3,4,5-trisphosphate
  RPS6KB1/RPS6KB2 -| FOXA2
  FOXA2 => SOD2; CAT
  FOXO3 => SOD2; CAT
  SIRT1 -> FOXO3

## Genes
  AKT3 (10000): AKT serine/threonine kinase 3 [K04456; EC 2.7.11.1]
  ADCY1 (107): adenylate cyclase 1 [K08041; EC 4.6.1.1]
  ADCY2 (108): adenylate cyclase 2 [K08042; EC 4.6.1.1]
  ADCY3 (109): adenylate cyclase 3 [K08043; EC 4.6.1.1]
  P3R3URF-PIK3R3 (110117499): P3R3URF-PIK3R3 readthrough [K02649]
  ADCY5 (111): adenylate cyclase 5 [K08045; EC 4.6.1.1]
  ADCY6 (112): adenylate cyclase 6 [K08046; EC 4.6.1.1]
  ADCY7 (113): adenylate cyclase 7 [K08047; EC 4.6.1.1]
  ADCY8 (114): adenylate cyclase 8 [K08048; EC 4.6.1.1]
  ADCY9 (115): adenylate cyclase 9 [K08049; EC 4.6.1.1]
  CRYAB (1410): crystallin alpha B [K09542]
  ADCY4 (196883): adenylate cyclase 4 [K08044; EC 4.6.1.1]
  EIF4EBP2 (1979): eukaryotic translation initiation factor 4E binding protein 2 [K18644]
  AKT1 (207): AKT serine/threonine kinase 1 [K04456; EC 2.7.11.1]
  AKT2 (208): AKT serine/threonine kinase 2 [K04456; EC 2.7.11.1]
  FOXO1 (2308): forkhead box O1 [K07201]
  FOXO3 (2309): forkhead box O3 [K09408]
  SIRT1 (23411): sirtuin 1 [K11411; EC 2.3.1.286]
  MTOR (2475): mechanistic target of rapamycin kinase [K07203; EC 2.7.11.1]
  HDAC1 (3065): histone deacetylase 1 [K06067; EC 3.5.1.98]
  HDAC2 (3066): histone deacetylase 2 [K06067; EC 3.5.1.98]
  FOXA2 (3170): forkhead box A2 [K08035]
  HRAS (3265): HRas proto-oncogene, GTPase [K02833]
  HSPA1A (3303): heat shock protein family A (Hsp70) member 1A [K03283]
  HSPA1B (3304): heat shock protein family A (Hsp70) member 1B [K03283]
  HSPA1L (3305): heat shock protein family A (Hsp70) member 1 like [K03283]
  HSPA6 (3310): heat shock protein family A (Hsp70) member 6 [K03283]
  HSPA8 (3312): heat shock protein family A (Hsp70) member 8 [K03283]
  IGF1 (3479): insulin like growth factor 1 [K05459]
  IGF1R (3480): insulin like growth factor 1 receptor [K05087; EC 2.7.10.1]
  INS (3630): insulin [K04526]
  INSR (3643): insulin receptor [K04527; EC 2.7.10.1]
  IRS1 (3667): insulin receptor substrate 1 [K16172]
  KRAS (3845): KRAS proto-oncogene, GTPase [K07827]
  NRAS (4893): NRAS proto-oncogene, GTPase [K07828]
  PRKAG2 (51422): protein kinase AMP-activated non-catalytic subunit gamma 2 [K07200]
  PIK3CA (5290): phosphatidylinositol-4,5-bisphosphate 3-kinase catalytic subunit alpha [K00922; EC 2.7.1.153]
  PIK3CB (5291): phosphatidylinositol-4,5-bisphosphate 3-kinase catalytic subunit beta [K00922; EC 2.7.1.153]
  PIK3CD (5293): phosphatidylinositol-4,5-bisphosphate 3-kinase catalytic subunit delta [K00922; EC 2.7.1.153]
  PIK3R1 (5295): phosphoinositide-3-kinase regulatory subunit 1 [K02649]
  PIK3R2 (5296): phosphoinositide-3-kinase regulatory subunit 2 [K02649]
  PRKAG3 (53632): protein kinase AMP-activated non-catalytic subunit gamma 3 [K07200]
  PRKAA1 (5562): protein kinase AMP-activated catalytic subunit alpha 1 [K07198; EC 2.7.11.31]
  PRKAA2 (5563): protein kinase AMP-activated catalytic subunit alpha 2 [K07198; EC 2.7.11.31]
  PRKAB1 (5564): protein kinase AMP-activated non-catalytic subunit beta 1 [K07199]
  PRKAB2 (5565): protein kinase AMP-activated non-catalytic subunit beta 2 [K07199]
  PRKACA (5566): protein kinase cAMP-activated catalytic subunit alpha [K04345; EC 2.7.11.11]
  PRKACB (5567): protein kinase cAMP-activated catalytic subunit beta [K04345; EC 2.7.11.11]
  PRKACG (5568): protein kinase cAMP-activated catalytic subunit gamma [K04345; EC 2.7.11.11]
  PRKAG1 (5571): protein kinase AMP-activated non-catalytic subunit gamma 1 [K07200]
  RPTOR (57521): regulatory associated protein of MTOR complex 1 [K07204]
  RPS6KB1 (6198): ribosomal protein S6 kinase B1 [K04688; EC 2.7.11.1]
  RPS6KB2 (6199): ribosomal protein S6 kinase B2 [K04688; EC 2.7.11.1]
  SOD1 (6647): superoxide dismutase 1 [K04565; EC 1.15.1.1]
  SOD2 (6648): superoxide dismutase 2 [K04564; EC 1.15.1.1]
  CLPB (81570): ClpB family mitochondrial disaggregase [K03695]
  AKT1S1 (84335): AKT1 substrate 1 [K16184]
  CAT (847): catalase [K03781; EC 1.11.1.6]
  IRS4 (8471): insulin receptor substrate 4 [K17446]
  PIK3R3 (8503): phosphoinositide-3-kinase regulatory subunit 3 [K02649]
  IRS2 (8660): insulin receptor substrate 2 [K07187]
  ATG5 (9474): autophagy related 5 [K08339]

## Compounds on the reference map, across all species
3',5'-Cyclic AMP; Phosphatidylinositol-3,4,5-trisphosphate

## Drugs
  Tofersen (JAN/USAN/INN)

## Related pathways
  FoxO signaling pathway; mTOR signaling pathway; PI3K-Akt signaling pathway; AMPK signaling pathway; Longevity regulating pathway; Insulin signaling pathway

## References
  Fontana L et al. Extending healthy life span--from yeast to humans. Science 328:321-6 (2010) doi:10.1126/science.1172539
  Parrella E and Longo VD. Insulin/IGF-I and related signaling pathways regulate aging in nondividing cells: from yeast to the mammalian brain. ScientificWorldJournal 10:161-77 (2010) doi:10.1100/tsw.2010.8
  Santos J et al. Dietary Restriction and Nutrient Balance in Aging. Oxid Med Cell Longev 2016:4010357 (2016) doi:10.1155/2016/4010357
  Longo VD et al. Turning anti-ageing genes against cancer. Nat Rev Mol Cell Biol 9:903-10 (2008) doi:10.1038/nrm2526
  Longo VD et al. Programmed and altruistic ageing. Nat Rev Genet 6:866-72 (2005) doi:10.1038/nrg1706
  Longo VD and Finch CE. Evolutionary medicine: from dwarf model systems to healthy centenarians? Science 299:1342-6 (2003) doi:10.1126/science.1077991
  Mirzaei H et al. Protein and amino acid restriction, aging and disease: from yeast to humans. Trends Endocrinol Metab 25:558-66 (2014) doi:10.1016/j.tem.2014.07.002
  Kenyon CJ. The genetics of ageing. Nature 464:504-12 (2010) doi:10.1038/nature08980
  Longo VD and Fontana L. Calorie restriction and cancer prevention: metabolic and molecular mechanisms. Trends Pharmacol Sci 31:89-98 (2010) doi:10.1016/j.tips.2009.11.004
  Longo VD and Fabrizio P. Chronological aging in Saccharomyces cerevisiae. Subcell Biochem 57:101-21 (2012) doi:10.1007/978-94-007-2561-4_5
  Bitto A et al. Biochemical Genetic Pathways that Modulate Aging in Multiple Species. Cold Spring Harb Perspect Med 5:a025114 (2015) doi:10.1101/cshperspect.a025114
  Mair W and Dillin A. Aging and survival: the genetics of life span extension by dietary restriction. Annu Rev Biochem 77:727-54 (2008) doi:10.1146/annurev.biochem.77.061206.171059
  Dali-Youcef N et al. Sirtuins: the 'magnificent seven', function, metabolism and longevity. Ann Med 39:335-45 (2007) doi:10.1080/07853890701408194
  Rizki G et al. The evolutionarily conserved longevity determinants HCF-1 and SIR-2.1/SIRT1 collaborate to regulate DAF-16/FOXO. PLoS Genet 7:e1002235 (2011) doi:10.1371/journal.pgen.1002235
  Lee SH and Min KJ. Caloric restriction and its mimetics. BMB Rep 46:181-7 (2013) doi:10.5483/BMBRep.2013.46.4.033
  Bordone L and Guarente L. Calorie restriction, SIRT1 and metabolism: understanding longevity. Nat Rev Mol Cell Biol 6:298-305 (2005) doi:10.1038/nrm1616
  Canto C and Auwerx J. Calorie restriction: is AMPK a key sensor and effector? Physiology (Bethesda) 26:214-24 (2011) doi:10.1152/physiol.00010.2011
  Barbieri M et al. Insulin/IGF-I-signaling pathway: an evolutionarily conserved mechanism of longevity from yeast to humans. Am J Physiol Endocrinol Metab 285:E1064-71 (2003) doi:10.1152/ajpendo.00296.2003
  Russell SJ and Kahn CR. Endocrine regulation of ageing. Nat Rev Mol Cell Biol 8:681-91 (2007) doi:10.1038/nrm2234
